Reaction: S-adenosyl-L-homocysteine (MNXM1102167) + H(+) (MNXM1) + Pinosylvin methyl ether (MNXM739721) = S-adenosyl-L-methionine (MNXM1363767) + (E)-pinosylvin (MNXM1369402)
Mass and charge balanced.

The same reaction in each source database:
- MetaCyc: S-adenosyl-L-methionine + pinosylvin => H+ + pinosylvin monomethylether + S-adenosyl-L-homocysteine
- ModelSEED: S-Adenosyl-L-methionine + Pinosylvin = S-Adenosyl-homocysteine + H+ + 5-Methoxy-3-stilbenol

Names: RXN-7612.c

Source identifiers: MetaCyc RXN-7612, ModelSEED rxn24329
MetaNetX MNXR144048
